Curated chemical-gene interactions, Comparative Toxicogenomics Database
Organism: Tetraodon

Interactions in context:
- the compound binds to and results in increased activity of NR1H4 protein (PMID 21291553)

Compound: Cholestanols (MeSH D002777)
